Pathway figure: Impact of miR-140 overexpression on proteins involved in the NFKB signaling pathway
Paper: microRNA-140 Inhibits Inflammation and Stimulates Chondrogenesis in a Model of Interleukin 1β-induced Osteoarthritis. Tommy A Karlsen, et al. Mol Ther Nucleic Acids. 2016 Oct;5(10):e373. PMC5095680, Figure 4
Candidate Homo sapiens genes, from OCR of the figure and alias matching: IL1B, ZFP91, ADAMTS4, IL6, ADAMTS5

Caption: Impact of miR-140 overexpression on proteins involved in the NFKB signaling pathway. NFKB activators (upper right corner) and target genes (in the nucleus) of NFKB were downregulated by miR-140, while two inhibitors were upregulated (upper left corner). IL1B binds to IL1R1. This activates IRAK kinases and the IKK complex which phosphorylates the NFKB inhibitor IKB. Phosphorylated IKB is then ubiquitinated and degraded in the proteasome. This releases NFKB. NFKB1 or -2 heterodimerizes with REL, RELA or RELB, translocates into the nucleus and turns on transcription of NFKB target genes. IL1B, interleukin 1β.
